One subsystem of iHN637, a genome-scale metabolic model of Clostridium ljungdahlii DSM 13528: 1 reaction and 2 genes.

1. Fumarate reductase
   Fumarate + Menaquinol 8 -> Menaquinone 8 + Succinate  (cytosol)
   Genes: CLJU_RS11215 and CLJU_RS11225

Genes: CLJU_RS11215, CLJU_RS11225

Subsystem: Oxidative phosphorylation